Olfr726 (MGI:MGI:3030560)
Organism: Mus musculus
Type: Gene Ontology causal activity model

Annotated activities:
- Or4k15c acts causally upstream of or within G protein-coupled receptor signaling pathway [PMID 14611657]
- Or4k15c acts causally upstream of or within sensory perception of smell [PMID 14611657]
- Or4k15c has olfactory receptor activity [PMID 14611657]
Other statements:
- Or4k15c (located in membrane) [PMID 14611657]